Reaction: H2O + 2-Aminobenzoyl-QQPFRQQAEL-3-nitrotyrosine-PPD <-> QQAEL-3-nitrotyrosine-PPD + 2-Aminobenzoyl-QQPFR (SABIO-RK)

Hordeum vulgare: Cysteine endopeptidases (EC 3.4.22). Source: Substrate specificity of barley cysteine endoproteases EP-A and EP-B (PMID 9576795).
  - H2O + 2-Aminobenzoyl-QQPFRQQAEL-3-nitrotyrosine-PPD => QQAEL-3-nitrotyrosine-PPD + 2-Aminobenzoyl-QQPFR